General transcription regulation
Source: PANTHER, through Pathway Commons. Organism: Homo sapiens.
Genes (28): BRF1, BRF2, CFAP20, GTF2A1, GTF2A1L, GTF2A2, GTF2B, GTF2E1, GTF2E2, GTF2H1, GTF2H3, GTF2H4, MTERF2, POLR2C, POLR2F, POLR2H, TAF11, TAF12, TAF1C, TAF2, TAF4, TAF6, TAF7, TAF8, TAF9, TAF9B, TBPL1, TTF1
Small molecules (2): CTP(4-); UTP(4-)
The pairs below are inferred automatically from reactions and complexes. Any citations are for those, not for the pair itself.

Network:
- CTP(4-) reacts with UTP(4-) [PMID 2944599, 9407024, 16239144, 18079403, 20457598, 22137580 and 4 more].
- Found in complexes with one another: BRF1, GTF2A1, GTF2E1, GTF2H1, POLR2C, TAF11, TBPL1 [PMID 2247058, 9159119, 9305922, 9710619].
- Found in complexes with one another: BRF2, GTF2A1L, GTF2E2, GTF2H3, POLR2F, TAF12, TBPL1 [PMID 9159119, 9305922].
- Found in complexes with one another: CFAP20, GTF2A2, GTF2E1, GTF2H4, POLR2H, TAF1C, TBPL1 [PMID 9159119, 9305922].
- Found in complexes with one another: GTF2A1, GTF2B, GTF2E1, GTF2H1, POLR2C, TAF2, TBPL1 [PMID 2247058, 9159119, 9305922, 9710619, 15282305].
- Found in complexes with one another: MTERF2, POLR2C, TAF4, TBPL1.
- Found in complexes with one another: POLR2C, TAF6, TBPL1, TTF1.
- Found in complexes with one another: BRF1, GTF2A1, GTF2E1, GTF2H1, POLR2C, TAF7, TBPL1 [PMID 2247058].
- Found in complexes with one another: BRF1, GTF2A1, GTF2E1, GTF2H1, POLR2C, TAF8, TBPL1.
- Found in complexes with one another: BRF1, GTF2A1, GTF2E1, GTF2H1, POLR2C, TAF9, TBPL1 [PMID 2247058].
- Found in complexes with one another: BRF1, GTF2A1, GTF2E1, GTF2H1, POLR2C, TAF9B, TBPL1.
- Found in complexes with one another: BRF2, GTF2A1L, GTF2E2, GTF2H3, POLR2C, TAF12 [PMID 9159119, 9305922].
- Found in complexes with one another: CFAP20, GTF2A2, GTF2E2, GTF2H4, POLR2C, TAF1C [PMID 9159119, 9305922].
- Found in complexes with one another: BRF1, GTF2A1, GTF2E1, GTF2H1, POLR2F, TAF11 [PMID 9159119, 9305922].
- Found in complexes with one another: CFAP20, GTF2A2, GTF2H4, POLR2F, TAF1C [PMID 9159119, 9305922].
- Found in complexes with one another: GTF2A1, GTF2B, GTF2E2, GTF2H1, POLR2F, TAF2 [PMID 9159119, 9305922, 15282305].
- Found in complexes with one another: MTERF2, POLR2F, TAF4.
- Found in complexes with one another: POLR2F, TAF6, TTF1.
- Found in complexes with one another: BRF1, GTF2A1L, GTF2E2, GTF2H1, POLR2F, TAF7.
- Found in complexes with one another: BRF1, GTF2A1L, GTF2E2, GTF2H3, POLR2F, TAF8.
- Found in complexes with one another: BRF2, GTF2A1L, GTF2E2, GTF2H3, POLR2F, TAF9.
- Found in complexes with one another: BRF2, GTF2A1L, GTF2E2, GTF2H3, POLR2F, TAF9B.
- Found in complexes with one another: BRF1, GTF2A1, GTF2E2, GTF2H1, POLR2H, TAF11 [PMID 9159119, 9305922].
- Found in complexes with one another: BRF2, GTF2A1L, GTF2E1, GTF2H3, POLR2H, TAF12 [PMID 9159119, 9305922].
- Found in complexes with one another: GTF2A1L, GTF2B, GTF2H3, POLR2H, TAF2 [PMID 9159119, 9305922, 9710619, 15282305].
- Found in complexes with one another: MTERF2, POLR2H, TAF4.
- Found in complexes with one another: POLR2H, TAF6, TTF1.
- Found in complexes with one another: BRF1, GTF2A2, GTF2H1, POLR2H, TAF7 [PMID 2247058].
- Found in complexes with one another: BRF2, GTF2A2, GTF2H3, POLR2H, TAF8.
- Found in complexes with one another: BRF1, GTF2A2, GTF2H4, POLR2H, TAF9 [PMID 2247058].
- Found in complexes with one another: BRF2, GTF2A2, GTF2H4, POLR2H, TAF9B.
- Found in complexes with one another: BRF1, GTF2A1, GTF2E1, GTF2H1, TAF4 [PMID 2247058].
- Found in complexes with one another: BRF1, GTF2A1, GTF2E1, GTF2H1, TAF6 [PMID 2247058].
- Found in complexes with one another: BRF2, GTF2A1L, GTF2E2, GTF2H3, TAF4.
- Found in complexes with one another: BRF2, GTF2A1L, GTF2E2, GTF2H3, TAF6.
- Found in complexes with one another: BRF2, GTF2A1, GTF2H3, TAF12 [PMID 2247058].
- Found in complexes with one another: CFAP20, GTF2A1, GTF2H4, TAF1C.
- Found in complexes with one another: CFAP20, GTF2A1L, GTF2H4, TAF11.
- Found in complexes with one another: BRF1, GTF2A1L, GTF2H1, TAF1C.
- Found in complexes with one another: GTF2A2, GTF2B, GTF2H3, TAF11 [PMID 2247058].
- Found in complexes with one another: BRF1, GTF2A2, GTF2H1, TAF12 [PMID 2247058].
- Found in complexes with one another: BRF1, GTF2A2, GTF2H4, TAF2 [PMID 2247058].
- Found in complexes with one another: CFAP20, GTF2A2, GTF2H4, TAF4 [PMID 2247058].
- Found in complexes with one another: CFAP20, GTF2A2, GTF2H4, TAF6 [PMID 2247058].
- Found in complexes with one another: BRF2, GTF2H1, TAF11.
- Found in complexes with one another: CFAP20, GTF2H1, TAF12.
- Found in complexes with one another: CFAP20, GTF2H3, TAF1C.
- Found in complexes with one another: BRF2, GTF2H3, TAF7.
- Found in complexes with one another: GTF2B, GTF2H4, TAF12 [PMID 2247058, 9159119, 9305922].
- Found in complexes with one another: CFAP20, GTF2H4, TAF7.
- Found in complexes with one another: CFAP20, GTF2H4, TAF8.
- Found in complexes with one another: BRF2, TAF1C.
- Found in complexes with one another: BRF2, TAF2.
- Found in complexes with one another: CFAP20, TAF2.
- Found in complexes with one another: CFAP20, TAF9.
- Found in complexes with one another: CFAP20, TAF9B.
- Found in complexes with one another: GTF2B, TAF1C.
- Found in complexes with one another: GTF2B, TAF4 [PMID 2247058].
- Found in complexes with one another: GTF2B, TAF6 [PMID 2247058].
- Found in complexes with one another: GTF2B, TAF7 [PMID 2247058].
- Found in complexes with one another: GTF2B, TAF8.
- Found in complexes with one another: GTF2B, TAF9 [PMID 2247058].
- Found in complexes with one another: GTF2B, TAF9B.
- Found in complexes with one another: MTERF2, TAF11.
- Found in complexes with one another: TAF11, TTF1.
- Found in complexes with one another: MTERF2, TAF12.
- Found in complexes with one another: TAF12, TTF1.
- Found in complexes with one another: MTERF2, TAF1C.
- Found in complexes with one another: TAF1C, TTF1.
- Found in complexes with one another: MTERF2, TAF2.
- Found in complexes with one another: TAF2, TTF1.
- Found in complexes with one another: TAF4, TTF1.
- Found in complexes with one another: MTERF2, TAF6.
- Found in complexes with one another: MTERF2, TAF7.
- Found in complexes with one another: TAF7, TTF1.
- Found in complexes with one another: MTERF2, TAF8.
- Found in complexes with one another: TAF8, TTF1.
- Found in complexes with one another: MTERF2, TAF9.
- Found in complexes with one another: TAF9, TTF1.
- Found in complexes with one another: MTERF2, TAF9B.
- Found in complexes with one another: TAF9B, TTF1.